cytochrome c oxidase subunit 1
KEGG ortholog K02256
Symbol: COX1
EC: 7.1.1.9

[Pathways]
* Oxidative phosphorylation (map00190)
* Metabolic pathways (map01100)
* Cardiac muscle contraction (map04260)
* Thermogenesis (map04714)
* Non-alcoholic fatty liver disease (map04932)
* Alzheimer disease (map05010)
* Parkinson disease (map05012)
* Amyotrophic lateral sclerosis (map05014)
* Huntington disease (map05016)
* Prion disease (map05020)
* Pathways of neurodegeneration - multiple diseases (map05022)
* Chemical carcinogenesis - reactive oxygen species (map05208)
* Diabetic cardiomyopathy (map05415)

[Modules]
* Cytochrome c oxidase (M00154)

[Diseases]
* Leber hereditary optic atrophy (H00068)
* Cytochrome c oxidase (COX) deficiency (H01368)

[Functional classification]
* KEGG Orthology (KO) > Brite Hierarchies > Protein families: genetic information processing > Mitochondrial biogenesis
* Enzymes > 7. Translocases > 7.1  Catalysing the translocation of protons > 7.1.1  Linked to oxidoreductase reactions > 7.1.1.9  cytochrome-c oxidase
* Mitochondrial biogenesis > Mitochondrial DNA transcription, translation, and replication factors > Mitochondrial DNA-encoded proteins > Cytochrome c oxidase

[Genes in model organisms]
* Homo sapiens (human): MT-CO1
* Mus musculus (house mouse): mt-Co1
* Drosophila melanogaster (fruit fly): COX1
* Caenorhabditis elegans (nematode): COX1
* Saccharomyces cerevisiae (budding yeast): COX1, AI4, AI5_ALPHA
* Arabidopsis thaliana (thale cress): cox1
* Rattus norvegicus (rat): mt-Co1
* Danio rerio (zebrafish): mt-co1
* Schizosaccharomyces pombe (fission yeast): cox1
* Oryza sativa japonica (Japanese rice): cox1

[Cross-references]
* COG: COG0843
* GO: 0004129
* TC: 3.D.4.11 3.D.4.7 3.D.4.8

[References]
* Ku CY et al. Hormonal regulation of cytochrome oxidase subunit messenger RNAs in rat Sertoli cells. Mol Endocrinol 5:1669-76 (1991) PMID:1664046
